Regulated entity: PABIR1
Type: protein
Organism: Homo sapiens
Identifier: Q96E09
Protein name: PPP2R1A-PPP2R2A-interacting phosphatase regulator 1

Curated causal relations that act on it:
- CHEK1 (Serine/threonine-protein kinase Chk1) down-regulates the activity of PABIR1 by phosphorylation at Ser37 (GGLRRSNsAPLIHGL).
  Evidence (PMID 33108758; Homo sapiens, A-549 cell): Knockout of FAM122A results in activation of PP2A-B55α, a phosphatase that dephosphorylates the WEE1 protein and rescues WEE1 from ubiquitin-mediated degradation. in tumor cells with oncogene-driven replication stress, CHK1 can directly phosphorylate FAM122A, leading to activation of the PP2A-B55α phosphatase and increased WEE1 expression.